CGP55845
Type: synthetic organic

Targets:
1. GABAB receptor [Gabbr1|Gabbr2|Kctd8|Kctd12|Kctd16] (antagonist; pIC50 9.8; rat; PMID 12037141)
2. GABAB receptor [GABBR1|GABBR2|KCTD8|KCTD12|KCTD16] (antagonist; pKi 7.8; human; PMID 11082110)